SOX15 and other SOX family members are important mediators of tumorigenesis in multiple cancer types
SOX15 and other SOX family members are important mediators of tumorigenesis in multiple cancer types. Kelsie L. Thu, et al. Oncoscience. 2014;1(5):326-335. PMC4278306, F2

SOX members are involved in regulating several signaling pathways relevant to tumorigenesis, including the Wnt, Hedgehog, Notch, and Hippo pathways. (A) In the Wnt pathway, SOX proteins can bind β-catenin or TCF/LEF to either promote or suppress Wnt mediated transcriptional activity. (B) In the Hedgehog pathway, SOX proteins act upstream to control the expression of sonic hedgehog (Shh) and downstream through interaction with GLI to promote transcription of pathway target genes. (C) In the Notch and Hippo pathways, SOX proteins bind with other factors to control expression of their transcription factor effectors, HES1 and TEAD2, respectively.

Text mining of the figure suggests these Homo sapiens genes: SOX17, SOX4, CTNNB1, SHH, GLI1, SOX2, GLI2, GLI3, HES1, SOX1, TEAD2
